Pathway: L-tryptophan biosynthesis
Organism: Brucella ovis (strain ATCC 25840 / 63/290 / NCTC 10512)

Class: Amino-acid biosynthesis

Sub-pathway: L-tryptophan from chorismate
Step 2 of 5: Anthranilate phosphoribosyltransferase, gene trpD (BOV_1099), UniProt A5VQR4, EC 2.4.2.18
  N-(5-phospho-beta-D-ribosyl)anthranilate + diphosphate = 5-phospho-alpha-D-ribose 1-diphosphate + anthranilate [RHEA:11768]
  Cofactors: Mg(2+)
  Evidence for the pathway: by sequence model
Step 4 of 5: Indole-3-glycerol phosphate synthase, gene trpC (BOV_1100), UniProt A5VQR5, EC 4.1.1.48
  1-(2-carboxyphenylamino)-1-deoxy-D-ribulose 5-phosphate + H(+) = (1S,2R)-1-C-(indol-3-yl)glycerol 3-phosphate + CO2 + H2O [RHEA:23476]
  Evidence for the pathway: by sequence model
Step 5 of 5: Tryptophan synthase alpha chain, gene trpA (BOV_2024), UniProt A5VT61, EC 4.2.1.20
  (1S,2R)-1-C-(indol-3-yl)glycerol 3-phosphate + L-serine = D-glyceraldehyde 3-phosphate + L-tryptophan + H2O [RHEA:10532]
  Evidence for the pathway: by sequence model
